Caption: Route finding and retrosynthesis ‘Getting directions’ between the metabolites l-Phenylalanine and Homovanillate using E. coli K12 substr. MG1655 as the host organism. Both endogenous (white) and exogenous reactions (colored) are shown, including the species names for the source of candidate genes for the transgenic steps in the pathway.
Paper: GLAMM: Genome-Linked Application for Metabolic Maps. John T. Bates, et al. Nucleic Acids Res. 2011 Jul 1;39(Web Server issue):W400-W405. PMC3125797, F2
Pathway figure: Route finding and retrosynthesis ‘Getting directions’ between the metabolites l-Phenylalanine and Homovanillate using E
